Morphine (part 2 of 2)
Rattus norvegicus, Comparative Toxicogenomics Database, MeSH D009020

- [nimesulide results in decreased activity of PTGS2 protein] which results in increased susceptibility to Morphine (PMID 14511336)
- RAF1 protein affects the susceptibility to Morphine (PMID 18976650)
- Colforsin inhibits the reaction [Morphine results in increased phosphorylation of RELA protein] (PMID 22258905)
- Morphine deficiency affects the reaction [Morphine results in increased expression of SDHA protein] (PMID 23056601)
- Naloxone inhibits the reaction [Morphine results in decreased expression of SELL protein alternative form] (PMID 10070497)
- phosphoramidon inhibits the reaction [Morphine results in decreased expression of SELL protein alternative form] (PMID 10070497)
- Morphine deficiency inhibits the reaction [Morphine deficiency inhibits the reaction [Morphine results in decreased expression of SEPTIN7 protein]] (PMID 23056601)
- Morphine deficiency inhibits the reaction [Morphine results in decreased expression of SEPTIN7 protein] (PMID 23056601)
- Morphine deficiency affects the reaction [Morphine results in decreased expression of SERPING1 protein] (PMID 23056601)
- Morphine deficiency promotes the reaction [Morphine results in decreased expression of SLC25A46 protein] (PMID 23056601)
- Morphine deficiency affects the reaction [Morphine results in increased expression of SMPX protein] (PMID 23056601)
- Morphine promotes the reaction [Capsaicin results in increased secretion of TAC1 protein] (PMID 15964684)
- Naloxone inhibits the reaction [Morphine results in increased expression of TAC1 protein] (PMID 11976266)
- [SR 140333 binds to and results in decreased activity of TACR1 protein] which results in increased susceptibility to Morphine (PMID 14511336)
- substance P-saporin inhibits the reaction [Morphine results in increased expression of TACR1 protein] (PMID 17123731)
- Agmatine inhibits the reaction [Morphine results in increased expression of TH protein] (PMID 15541421)
- [Morphine co-treated with Naloxone] results in increased phosphorylation of TH protein (PMID 25308750)
- Anti-Inflammatory Agents, Non-Steroidal inhibits the reaction [Morphine results in increased expression of TNF mRNA] (PMID 21081778)
- Anti-Inflammatory Agents, Non-Steroidal inhibits the reaction [Morphine results in increased expression of TNF protein] (PMID 21081778)
- Resveratrol inhibits the reaction [Morphine results in increased expression of TNF mRNA] (PMID 22713680)
- [N-(7-hydroxy-5,6,7,8-tetrahydronaphthalen-1-yl)-3-(2-(piperidin-1-yl)-6-(trifluoromethyl)pyridin-3-yl)acrylamide binds to and results in decreased activity of TRPV1 protein] which results in decreased susceptibility to Morphine (PMID 18774343)
- Morphine deficiency affects the reaction [Morphine results in decreased expression of TTR protein] (PMID 23056601)
- Morphine deficiency affects the reaction [Morphine results in increased expression of VIM protein] (PMID 23056601)

Effects on cell and tissue processes:
- Morphine results in decreased apoptotic DNA fragmentation, in Myocytes, Cardiac, Cells, Cultured (PMID 15345483)
- Morphine results in increased apoptotic DNA fragmentation, in Spleen, Leukocytes (PMID 9429908)
- Morphine results in increased apoptotic DNA fragmentation, in Peritoneum, Macrophages (PMID 9469450)
- Morphine results in increased apoptotic DNA fragmentation, in Kidney Glomerulus, Epithelial Cells, Cells, Cultured (PMID 12812915)
- 2-(2-amino-3-methoxyphenyl)-4H-1-benzopyran-4-one inhibits the reaction [Morphine results in increased apoptotic process], in Posterior Horn Cells (PMID 16102899)
- 2',5'-dideoxyadenosine inhibits the reaction [Morphine results in increased apoptotic process], in Posterior Horn Cells (PMID 16102899)
- Antioxidants inhibits the reaction [Morphine results in increased apoptotic process], in Kidney Glomerulus, Epithelial Cells, Cells, Cultured (PMID 12812915)
- Free Radical Scavengers inhibits the reaction [Morphine results in increased apoptotic process], in Kidney Glomerulus, Epithelial Cells, Cells, Cultured (PMID 12812915)
- Hemin promotes the reaction [Morphine results in increased apoptotic process], in Kidney Glomerulus, Epithelial Cells, Cells, Cultured (PMID 12812915)
- Minocycline inhibits the reaction [Morphine results in increased apoptotic process], in Cerebral Cortex (PMID 20711699)
- Minocycline inhibits the reaction [Morphine results in increased apoptotic process], in Spinal Cord (PMID 20711699)
- Morphine results in decreased apoptotic process, in Myocytes, Cardiac, Cells, Cultured (PMID 15345483)
- Morphine results in increased apoptotic process, in Cerebral Cortex (PMID 20711699)
- Morphine results in increased apoptotic process, in Spinal Cord (PMID 20711699, 20885006)
- Morphine results in increased apoptotic process, in Spleen, Leukocytes (PMID 9429908)
- Morphine results in increased apoptotic process, in Posterior Horn Cells (PMID 16102899)
- Morphine results in increased apoptotic process, in Kidney Glomerulus, Epithelial Cells, Cells, Cultured (PMID 12812915)
- N-(2-(4-bromocinnamylamino)ethyl)-5-isoquinolinesulfonamide inhibits the reaction [Morphine results in increased apoptotic process], in Posterior Horn Cells (PMID 16102899)
- Naloxone inhibits the reaction [Morphine results in decreased apoptotic process], in Myocytes, Cardiac, Cells, Cultured (PMID 15345483)
- Riluzole inhibits the reaction [Morphine results in increased apoptotic process], in Spinal Cord (PMID 20885006)
- xestospongin C inhibits the reaction [Morphine results in decreased apoptotic process], in Myocytes, Cardiac, Cells, Cultured (PMID 15345483)
- zinc protoporphyrin inhibits the reaction [Morphine results in increased apoptotic process], in Kidney Glomerulus, Epithelial Cells, Cells, Cultured (PMID 12812915)
- Morphine results in increased autophagy, in Hippocampus (PMID 20190558)
- Morphine results in decreased axo-dendritic transport, in Ventral Tegmental Area (PMID 7506589)
- Morphine results in decreased axo-dendritic transport, in Nucleus Accumbens (PMID 7506589)
- Morphine inhibits the reaction [Capsaicin results in increased behavioral response to chemical pain], in Face, Vibrissae (PMID 18164607)
- Morphine inhibits the reaction [Formaldehyde results in increased behavioral response to formalin induced pain], in Face, Vibrissae (PMID 18164607)
- Morphine results in decreased behavioral response to pain, in Body Regions (PMID 35449307, 35477798)
- 2-aminoethoxydiphenyl borate inhibits the reaction [Morphine results in increased calcium-mediated signaling], in Myocytes, Cardiac, Cells, Cultured (PMID 15345483)
- Morphine results in increased calcium-mediated signaling, in Myocytes, Cardiac, Cells, Cultured (PMID 15345483)
- Morphine results in increased cell chemotaxis, in Microglia, Cells, Cultured (PMID 15647486)
- Naloxone inhibits the reaction [Morphine results in increased cell chemotaxis], in Microglia, Cells, Cultured (PMID 15647486)
- Pertussis Toxin inhibits the reaction [Morphine results in increased cell chemotaxis], in Microglia, Cells, Cultured (PMID 15647486)
- Wortmannin inhibits the reaction [Morphine results in increased cell chemotaxis], in Microglia, Cells, Cultured (PMID 15647486)
- Morphine results in increased cell death, in Hepatocytes, Cells, Cultured (PMID 1953803)
- Naloxone inhibits the reaction [Morphine results in increased cell death], in Hepatocytes, Cells, Cultured (PMID 1953803)
- Morphine results in decreased cell differentiation, in Somatosensory Cortex (PMID 8384517)
- Morphine results in decreased cell differentiation, in Dentate Gyrus (PMID 15673448)
- Antioxidants inhibits the reaction [Morphine results in increased cell population proliferation], in Kidney Glomerulus, Epithelial Cells, Cells, Cultured (PMID 12812915)
- Free Radical Scavengers inhibits the reaction [Morphine results in increased cell population proliferation], in Kidney Glomerulus, Epithelial Cells, Cells, Cultured (PMID 12812915)
- Hemin inhibits the reaction [Morphine results in increased cell population proliferation], in Kidney Glomerulus, Epithelial Cells, Cells, Cultured (PMID 12812915)
- Morphine results in decreased cell population proliferation, in Somatosensory Cortex (PMID 8384517)
- Morphine results in decreased cell population proliferation, in Hippocampus, Dentate Gyrus (PMID 15673448)
- Morphine results in decreased cell population proliferation, in Kidney Glomerulus, Epithelial Cells, Cells, Cultured (PMID 12812915)
- Morphine results in increased cell population proliferation, in Kidney Glomerulus, Epithelial Cells, Cells, Cultured (PMID 12812915)
- zinc protoporphyrin promotes the reaction [Morphine results in increased cell population proliferation], in Kidney Glomerulus, Epithelial Cells, Cells, Cultured (PMID 12812915)
- bisindolylmaleimide I inhibits the reaction [Morphine results in increased chemical synaptic transmission], in Raphe Nuclei, Neurons (PMID 15813995)
- Morphine affects chemical synaptic transmission, in Raphe Nuclei (PMID 15829634)
- Morphine results in decreased chemical synaptic transmission, in Ganglia, Sympathetic (PMID 6258392)
- Morphine results in decreased chemical synaptic transmission, in Perforant Pathway, Neurons (PMID 14519453)
- Morphine results in increased chemical synaptic transmission, in Raphe Nuclei, Neurons (PMID 15813995)
- N-(2-(4-bromocinnamylamino)ethyl)-5-isoquinolinesulfonamide inhibits the reaction [Morphine results in increased chemical synaptic transmission], in Raphe Nuclei, Neurons (PMID 15813995)
- RMI 12330A inhibits the reaction [Morphine results in increased chemical synaptic transmission], in Raphe Nuclei, Neurons (PMID 15813995)
- Morphine results in increased conditioned place preference (PMID 35461814)
- epigallocatechin gallate inhibits the reaction [[Morphine results in increased detection of oxidative stress] which results in increased abundance of Malondialdehyde], in Hippocampus (PMID 32129083)
- Morphine results in increased detection of oxidative stress, in Hippocampus (PMID 32129083)
- [Morphine results in increased detection of oxidative stress] which results in increased abundance of Malondialdehyde, in Hippocampus (PMID 32129083)
- Morphine inhibits the reaction [Lactic Acid results in decreased dopamine biosynthetic process], in Nucleus Accumbens (PMID 24008352)
- Morphine inhibits the reaction [U 69593 results in decreased dopamine biosynthetic process], in Nucleus Accumbens (PMID 24008352)
- Morphine inhibits the reaction [Magnesium results in decreased excitatory postsynaptic potential], in Nucleus Accumbens, Neurons (PMID 10516325)
- Morphine inhibits the reaction [phorbol-12,13-diacetate results in increased excitatory postsynaptic potential], in Nucleus Accumbens, Neurons (PMID 10516325)
- Morphine results in decreased excitatory postsynaptic potential, in Nucleus Accumbens, Neurons (PMID 10516325)
- Morphine results in decreased excitatory postsynaptic potential, in Thalamus, Habenula, Neurons (PMID 19159664)
- Morphine results in decreased excitatory postsynaptic potential, in Thalamic Nuclei, Neurons (PMID 19159664)
- Morphine results in increased excitatory postsynaptic potential, in Mossy Fibers, Hippocampal, Cells, Cultured (PMID 12802411)
- Morphine results in increased excitatory postsynaptic potential, in Cerebral Cortex, Neurons (PMID 3419591)
- Morphine results in increased excitatory postsynaptic potential, in Dentate Gyrus (PMID 11164562)
- Morphine results in increased excitatory postsynaptic potential, in Thalamus, Habenula, Neurons (PMID 19159664)
- Naloxone inhibits the reaction [Morphine results in increased excitatory postsynaptic potential], in Dentate Gyrus (PMID 11164562)
- [Naloxone co-treated with Morphine] results in increased glomerular filtration, in Kidney Glomerulus (PMID 3346840)
- epigallocatechin gallate inhibits the reaction [Morphine results in decreased glutathione peroxidase activity], in Hippocampus (PMID 32129083)
- Morphine results in decreased glutathione peroxidase activity, in Hippocampus (PMID 32129083)
- Morphine promotes the reaction [Iopamidol results in increased histamine secretion mediated by immunoglobulin], in Peritoneum, Mast Cells, Cells, Cultured (PMID 9243332)
- Morphine results in increased histamine secretion mediated by immunoglobulin, in Peritoneum, Mast Cells (PMID 2471936)
- Naloxone inhibits the reaction [Morphine results in increased histamine secretion mediated by immunoglobulin], in Peritoneum, Mast Cells (PMID 2471936)
- Morphine results in decreased histone H3 acetylation, in Ventral Tegmental Area (PMID 25643298)
- Morphine results in increased histone H3-K27 trimethylation, in Ventral Tegmental Area (PMID 25643298)
- Morphine results in increased histone H3-K4 trimethylation, in Ventral Tegmental Area (PMID 25643298)
- Morphine results in increased histone H4 acetylation, in Ventral Tegmental Area (PMID 25643298)
- Morphine results in increased MAPK cascade, in Posterior Horn Cells (PMID 16102899)
- epigallocatechin gallate inhibits the reaction [Morphine affects memory] (PMID 32129083)
- Morphine affects memory (PMID 32129083)
- Morphine affects micturition, in Urinary Bladder (PMID 2565272)
- Naloxone inhibits the reaction [Morphine affects micturition], in Urinary Bladder (PMID 2565272)
- Morphine results in increased negative regulation of synaptic plasticity, in Brain (PMID 35461814)
- Morphine results in decreased neutrophil activation, in Heart, Blood Vessels (PMID 10070497)
- [CP 154526 binds to and results in decreased activity of CRHR1 protein] inhibits the reaction [Morphine deficiency affects norepinephrine metabolic process], in Plasma (PMID 24398105)
- Morphine deficiency affects norepinephrine metabolic process, in Plasma (PMID 24398105)
- Morphine results in increased positive regulation of cell size, in Microglia, Cells, Cultured (PMID 15647486)
- Naloxone inhibits the reaction [Morphine results in increased positive regulation of cell size], in Microglia, Cells, Cultured (PMID 15647486)
- Pertussis Toxin inhibits the reaction [Morphine results in increased positive regulation of cell size], in Microglia, Cells, Cultured (PMID 15647486)
- Wortmannin inhibits the reaction [Morphine results in increased positive regulation of cell size], in Microglia, Cells, Cultured (PMID 15647486)
- [CP 154526 binds to and results in decreased activity of CRHR1 protein] promotes the reaction [Morphine deficiency affects positive regulation of corticosterone secretion], in Plasma (PMID 24398105)
- Morphine deficiency affects positive regulation of corticosterone secretion, in Plasma (PMID 24398105)
- [CP 154526 binds to and results in decreased activity of CRHR1 protein] inhibits the reaction [Morphine deficiency affects positive regulation of corticotropin secretion], in Plasma (PMID 24398105)
- Morphine deficiency affects positive regulation of corticotropin secretion, in Plasma (PMID 24398105)
- Morphine results in decreased positive regulation of dendritic spine maintenance, in CA1 Region, Hippocampal (PMID 24309294)
- Sincalide inhibits the reaction [Morphine results in decreased positive regulation of dendritic spine maintenance], in CA1 Region, Hippocampal (PMID 24309294)
- L 365260 inhibits the reaction [Sincalide inhibits the reaction [Morphine results in decreased positive regulation of long-term synaptic potentiation]], in Dentate Gyrus, Neurons (PMID 24309294)
- Morphine results in decreased positive regulation of long-term synaptic potentiation, in Dentate Gyrus, Neurons (PMID 24309294)
- Sincalide inhibits the reaction [Morphine results in decreased positive regulation of long-term synaptic potentiation], in Dentate Gyrus, Neurons (PMID 24309294)
- Morphine results in increased positive regulation of necrotic cell death, in Ventral Tegmental Area, Dopaminergic Neurons (PMID 26386147)
- Morphine results in increased positive regulation of necrotic cell death, in Substantia Nigra, Dopaminergic Neurons (PMID 26386147)
- Morphine results in increased positive regulation of neuron death, in Ventral Tegmental Area, Dopaminergic Neurons (PMID 26386147)
- Morphine results in increased positive regulation of neuron death, in Substantia Nigra, Dopaminergic Neurons (PMID 26386147)
- [CP 154526 binds to and results in decreased activity of CRHR1 protein] inhibits the reaction [Morphine deficiency affects positive regulation of peptidyl-serine phosphorylation], in Heart Ventricles (PMID 24398105)
- Morphine deficiency affects positive regulation of peptidyl-serine phosphorylation, in Heart Ventricles (PMID 24398105)
- [Morphine co-treated with dapiprazole] inhibits the reaction [3,4-Dichloro-N-methyl-N-(2-(1-pyrrolidinyl)-cyclohexyl)-benzeneacetamide, (trans)-Isomer results in increased positive regulation of urine volume] (PMID 1356599)
- [Morphine co-treated with dapiprazole] inhibits the reaction [Amphetamine results in increased positive regulation of urine volume] (PMID 1356599)
- Morphine results in decreased positive regulation of urine volume, in Urine (PMID 8968362)
- Morphine results in decreased regulation of blood pressure, in Blood Vessels (PMID 10096766, 6265238, 6274577)
- Morphine results in decreased regulation of blood pressure, in Arteries (PMID 11373431)
- Morphine results in increased regulation of blood pressure, in Blood Vessels (PMID 10096766, 3814921, 6360061)
- Morphine results in increased regulation of blood pressure, in Preoptic Area (PMID 6131355)
- Naloxone inhibits the reaction [Morphine results in decreased regulation of blood pressure], in Blood Vessels (PMID 6274577)
- Morphine affects regulation of heart rate, in Heart (PMID 3365320)
- Morphine results in decreased regulation of heart rate, in Heart (PMID 10096766, 6745320)
- Morphine results in decreased regulation of heart rate, in Heart Atria (PMID 2322896)
- Morphine results in increased regulation of heart rate, in Preoptic Area (PMID 6131355)
- Naloxone promotes the reaction [Morphine results in decreased regulation of heart rate], in Heart Atria (PMID 2322896)
- Morphine affects regulation of membrane potential, in Supraoptic Nucleus, Neurons (PMID 21645529)
- Naloxone inhibits the reaction [Morphine affects regulation of membrane potential], in Supraoptic Nucleus, Neurons (PMID 21645529)
- Morphine affects regulation of synaptic plasticity, in Visual Pathways (PMID 17052847)
- Morphine results in decreased renal sodium excretion, in Urine (PMID 3346840)
- Naloxone inhibits the reaction [Morphine results in decreased renal sodium excretion], in Urine (PMID 3346840)
- Morphine affects response to morphine, in Ventral Tegmental Area (PMID 35461814)
- Morphine affects response to morphine, in Nucleus Accumbens (PMID 35461814)
- Morphine affects response to morphine, in Basolateral Nuclear Complex (PMID 35461814)
- Morphine affects response to morphine, in Prefrontal Cortex (PMID 35461814)
- Morphine affects response to oxidative stress, in Kidney Glomerulus, Epithelial Cells, Cells, Cultured (PMID 12812915)
- epigallocatechin gallate inhibits the reaction [Morphine results in decreased superoxide dismutase activity], in Hippocampus (PMID 32129083)
- Morphine results in decreased superoxide dismutase activity, in Hippocampus (PMID 32129083)
- Morphine results in decreased temperature homeostasis, in Body Regions (PMID 35449307, 35477798)
- Morphine results in decreased transmission of nerve impulse, in Sympathetic Nervous System, Nerve Fibers (PMID 6745320)
- Naloxone inhibits the reaction [Morphine results in decreased transmission of nerve impulse], in Sympathetic Nervous System, Nerve Fibers (PMID 6745320)
- Morphine promotes the reaction [Dextromethorphan inhibits the reaction [Phenylephrine results in increased vasoconstriction]], in Mesenteric Artery, Superior (PMID 14751409)
- Naloxone inhibits the reaction [Morphine promotes the reaction [Dextromethorphan inhibits the reaction [Phenylephrine results in increased vasoconstriction]]], in Mesenteric Artery, Superior (PMID 14751409)
- Morphine promotes the reaction [Dextromethorphan results in increased vasodilation], in Mesenteric Artery, Superior (PMID 14751409)
- Naloxone inhibits the reaction [Morphine promotes the reaction [Dextromethorphan results in increased vasodilation]], in Mesenteric Artery, Superior (PMID 14751409)
